Signaling by NOTCH

Organism: Homo sapiens
Source: Reactome R-HSA-157118; GO: Notch signaling pathway (GO:0007219)

The Notch Signaling Pathway (NSP) is a highly conserved pathway for cell-cell communication. NSP is involved in the regulation of cellular differentiation, proliferation, and specification. For example, it is utilised by continually renewing adult tissues such as blood, skin, and gut epithelium not only to maintain stem cells in a proliferative, pluripotent, and undifferentiated state but also to direct the cellular progeny to adopt different developmental cell fates. Analogously, it is used during embryonic development to create fine-grained patterns of differentiated cells, notably during neurogenesis where the NSP controls patches such as that of the vertebrate inner ear where individual hair cells are surrounded by supporting cells.
This process is known as lateral inhibition: a molecular mechanism whereby individual cells within a field are stochastically selected to adopt particular cell fates and the NSP inhibits their direct neighbours from doing the same. The NSP has been adopted by several other biological systems for binary cell fate choice. In addition, the NSP is also used during vertebrate segmentation to divide the growing embryo into regular blocks called somites which eventually form the vertebrae. The core of this process relies on regular pulses of Notch signaling generated from a molecular oscillator in the presomatic mesoderm.
The Notch receptor is synthesized in the rough endoplasmic reticulum as a single polypeptide precursor. Newly synthesized Notch receptor is proteolytically cleaved in the trans-golgi network, creating a heterodimeric mature receptor comprising of non-covalently associated extracellular and transmembrane subunits. This assembly travels to the cell surface ready to interact with specific ligands. Following ligand activation and further proteolytic cleavage, an intracellular domain is released and translocates to the nucleus where it regulates gene expression.
PMID: 11112321, 10889061, 14986688, 10221902

Part of: Signaling Pathways
Contains the pathways:
- Signaling by NOTCH3
- Signaling by NOTCH1
- Signaling by NOTCH2
- Pre-NOTCH Expression and Processing
- Signaling by NOTCH4

Participating genes (sub-pathways included) (211): ACTA2, ADAM10, ADAM17, ADRM1, AGO1, AGO2, AGO3, AGO4, AKT1, APH1A, APH1B, ARRB1, ARRB2, ATP2A1, ATP2A2, ATP2A3, B4GALT1, CCNC, CCND1, CDK8, CNTN1, CREB1, CREBBP, CUL1, DLGAP5, DLK1, DLL1, DLL4, DNER, DTX1, DTX2, DTX4, E2F1, E2F3, EGF, EGFR, ELANE, ELF3, EP300, FABP7, FBXW7, FCER2, FLT4, FURIN, GZMB, H2AB1, H2AC14, H2AC18, H2AC20, H2AC4, H2AC6, H2AC7, H2AJ, H2AX, H2AZ2, H2BC1, H2BC11, H2BC12, H2BC12L, H2BC13, H2BC14, H2BC15, H2BC17, H2BC21, H2BC26, H2BC3, H2BC4, H2BC5, H2BC9, H3-3A, H3C1, H3C15, H4C1, HDAC1, HDAC10, HDAC11, HDAC2, HDAC3, HDAC4, HDAC5, HDAC6, HDAC7, HDAC8, HDAC9, HES1, HES5, HEY1, HEY2, HEYL, HIF1A, IKZF1, ITCH, JAG1, JAG2, JUN, KAT2A, KAT2B, LFNG, MAML1, MAML2, MAML3, MAMLD1, MDK, MFNG, MIB1, MIB2, MIR150, MIR181C, MIR200B, MIR200C, MIR206, MIR302A, MIR34A, MIR34B, MIR34C, MIR449A, MIR449B, MIR449C, MOV10, MYC, NBEA, NCOR1, NCOR2, NCSTN, NEURL1, NEURL1B, NOTCH1, NOTCH2, NOTCH2NLA, NOTCH2NLB, NOTCH2NLC, NOTCH2NLR, NOTCH3, NOTCH4, NUMB, PBX1, PLXND1, POFUT1, POGLUT1, PRKCI, PSEN1, PSEN2, PSENEN, PSMA1, PSMA2, PSMA3, PSMA4, PSMA5, PSMA6, PSMA7, PSMB1, PSMB2, PSMB3, PSMB4, PSMB5, PSMB6, PSMB7, PSMC1, PSMC2, PSMC3, PSMC4, PSMC5, PSMC6, PSMD1, PSMD11, PSMD12, PSMD13, PSMD14, PSMD2, PSMD3, PSMD6, PSMD7, PSMD8, PTCRA, RAB6A, RBPJ, RBX1, RFNG, RPS27A, RUNX1, SEL1L, SEM1, SIRT6, SKP1, SMAD3, SNW1, ST3GAL3, ST3GAL4, ST3GAL6, STAT1, TACC3, TBL1X, TBL1XR1, TFDP1, TFDP2, TLE1, TLE2, TLE3, TLE4, TMED2, TNRC6A, TNRC6B, TNRC6C, TP53, UBA52, UBB, UBC, WWC1, WWP2, YBX1, YWHAZ